Pathway figure: Nrf2 as a promoter in cancer development and progression
Paper: Regulation of Nrf2 Signaling. Robert Li, et al. React Oxyg Species (Apex). 2019 Nov;8(24):312-322. PMC6830569, FIGURE 5
Text mining of the figure suggests these Homo sapiens genes: KEAP1, SCN8A, SLC26A5

Caption: As illustrated, genetic variations in Nrf2 and Keap1 genes as well as chemical inducers may cause persistent activation of the Nrf2-ARE pathway leading to increased antioxidants and redox changes (not shown). Such changes may lead to (1) metabolic reprogramming of the cancer cells, promoting cancer cell proliferation, (2) increased stability of pro-metastasis factors, such as Bach1, promoting cancer metastasis, and (3) increased cellular defenses against cytotoxic anticancer drugs, causing drug resistance and cancer relapse. Collectively, these contribute to the progression of cancer and poor prognosis.
